# asperlicin C,NADH:oxygen oxidoreductase
KEGG reaction R11156

Equation:
Asperlicin C + NADH + H+ + Oxygen <=> Asperlicin E + NAD+ + H2O

Compounds:
* H2O (C00001, H2O)
* NAD+ (C00003, C21H28N7O14P2)
* NADH (C00004, C21H29N7O14P2)
* Oxygen (C00007, O2)
* H+ (C00080, H)
* Asperlicin C (C21147, C25H18N4O2)
* Asperlicin E (C21148, C25H18N4O3)

Substrate-product pairs:
* NAD+ / NADH (RC00001)
* Asperlicin C / Asperlicin E (RC03376)

Enzymes:
* asperlicin C monooxygenase (EC 1.14.13.216)

Comment:
* NADPH (see R11157)

Cross-references:
* RHEA: 49055
